TLR4 (toll-like receptor 4)
Signalling relations curated in SPIKE. Organism: Homo sapiens.

Member of: TLR4:MD2 complex in human (complex)
Upstream: MIRLET7I inhibits (-) TLR4. quantitative RT-PCR [Chen 2007, PMID 17660297]
Upstream: CD14 activates (+) TLR4. Extracted automatically from Kegg XML filespath:hsa04620
Upstream: LPS activates (+) TLR4 by physical interaction [Chau 2008, PMID 18353649]
Upstream: LY96 activates (+) TLR4. Extracted automatically from Kegg XML filespath:hsa04620
Upstream: MYC inhibits (-) TLR4 by transcription regulation. MYC putative target genes [Zeller 2006, PMID 17093053]
Upstream: SPI1 regulates (effect not stated) TLR4 by transcription regulation [Lichtinger 2007, PMID 17623651] [Rehli 2000, PMID 10734131]
Downstream: TLR4 activates (+) TIRAP by physical interaction [Kawai 2006, PMID 16410796]
Downstream: TLR4 activates (+) TICAM2 by physical interaction [Kawai 2006, PMID 16410796]
Interacts with: EGFR (IP) [PMID 17126326]; TOLLIP (IP) [PMID 16713569]; MYD88 (IP) [PMID 17126326]; MAL (IP) [PMID 11544529]; BTK [PMID 12724322]; TIRAP (Y2H) [PMID 17145710]